# CadR-PbrR regulon

Organism: Marinobacter aqueolei
Source: RegPrecise 3
Regulator type: Transcription factor
Regulation mode: activator
Size: 13 genes in 7 operons
Method: comparative genomics reconstruction; positions are relative to the first gene's start codon

Regulated operons:
- czcD. Site: ACCCTGTAGCAACTACAGGGT at -55 (score 6.6). Genes: czcD (Maqu_3109): Co/Zn/Cd efflux protein.
- czcD2-lspA. Site: ACCCTGTAGTGGCTACAGGGT at -61 (score 6.6). Genes: czcD2 (Maqu_3273): Co/Zn/Cd efflux protein; lspA (Maqu_3274): Lipoprotein signal peptidase (EC 3.4.23.36).
- czcD2. Site: ACCCTGTAGTGGCTACAGGGT at -61 (score 6.6). Genes: czcD2 (Maqu_3210): Co/Zn/Cd efflux protein.
- czcD2. Site: ACCTTATAGTAGCTTTATAGT at -61 (score 5.5). Genes: czcD2 (Maqu_4003): Co/Zn/Cd efflux protein.
- czcD2. Site: ACCCTGTAGTGGCTACAGGGT at -61 (score 6.6). Genes: czcD2 (Maqu_1294): Co/Zn/Cd efflux protein.
- czcD2-lspA. Site: ACCTTATAGTGACTATATAGT at -61 (score 5.9). Genes: czcD2 (Maqu_1408): Co/Zn/Cd efflux protein; lspA (Maqu_1409): Lipoprotein signal peptidase (EC 3.4.23.36).
- czcD2-PF00665-PF01695-czcD2-lspA. Site: ACCTTATAGTAGCTTTATAGT at -40 (score 5.5). Genes: czcD2 (Maqu_0893): Co/Zn/Cd efflux protein; PF00665 (Maqu_0892): ISPsy14, transposase; PF01695 (Maqu_0891): Transposase subunit; czcD2 (Maqu_0890): Co/Zn/Cd efflux protein; lspA (Maqu_0889): Lipoprotein signal peptidase (EC 3.4.23.36).

Biological process: Lead resistance; Cadmium resistance
Effector: Lead ion, (Pb2+); Cadmium, ion (Cd2+)
Regulator family: MerR
Regulator locus tag: Maqu_3108, Maqu_4002, Maqu_0894, Maqu_1407, Maqu_1402
Regulog: CadR-PbrR - Oceanospirillales/Alteromonadales
